Organism: Arabidopsis thaliana
Source: PlantGSEA

Genes (38):
ABCA1, ABCG1, ABCG10, ABCG11, ABCG12, ABCG13, ABCG14, ABCG15, ABCG16, ABCG17, ABCG18, ABCG19, ABCG2, ABCG20, ABCG21, ABCG22, ABCG23, ABCG25, ABCG26, ABCG27, ABCG29, ABCG3, ABCG30, ABCG31, ABCG32,
ABCG33, ABCG34, ABCG35, ABCG37, ABCG39, ABCG4, ABCG40, ABCG5, ABCG6, ABCG7, ABCG8, ABCG9, PEN3

Gene set: ABC_TRANSPORTERS_PUTATIVE_ABC_TRANSPORTER
ABC transporters ,Putative ABC transporter
Collection: other
